Source: MetaCyc pathway diagram

Processes:
1. SAM + emodin => questin + SAH + H+
   catalysed by: EOMT (inhibited by p-chloromercuriphenylsulfonate)
2. O2 + NADPH + H+ + questin => H+ + NADP+ + demethylsulochrin
   catalysed by: questin monooxygenase
3. demethylsulochrin + SAM => sulochrin + SAH
4. 2 hydrogen peroxide + H+ + sulochrin + 2 chloride => 4 H2O + dihydrogeodin
5. dihydrogeodin + 2 H+ + A(H2) + O2 => 2 H2O + A + geodin
   catalysed by: dihydrogeodin oxidase (needs or is activated by xanthate, azide) (inhibited by L-dithiothreitol, 2-mercaptoethanol); dihydrogeodin oxidase / sulochrin oxidase

This is the pathway geodin biosynthesis

Identifier: PWY-7079
